Organism: Homo sapiens
Source: Surfaceome, subclasses

Members (10):
CACNG1, CACNG2, CACNG3, CACNG4, CACNG5, CACNG6, CACNG7, CACNG8, TMEM235, TMEM37

Category: AuxillaryTransportUnit;CACNG